charged multivesicular body protein 4C
KEGG ortholog K24782
Symbol: CHMP4C, SNF7, VPS32C

[Pathways]
Endocytosis (map04144)
Necroptosis (map04217)

[Functional classification]
KEGG Orthology (KO) > Brite Hierarchies > Protein families: genetic information processing > Membrane trafficking
KEGG Orthology (KO) > Brite Hierarchies > Protein families: genetic information processing > DNA repair and recombination proteins
KEGG Orthology (KO) > Brite Hierarchies > Protein families: signaling and cellular processes > Exosome
Membrane trafficking > Endosome - Lysosome transport > Endosomal sorting complexes required for transport (ESCRT) > ESCRT-III complex
DNA repair and recombination proteins > Eukaryotic type > Check point factors > Other check point factors
Exosome > Exosomal proteins > Exosomal proteins of other body fluids (saliva and urine)
Exosome > Exosomal proteins > Exosomal proteins of colorectal cancer cells

[Genes in model organisms]
Homo sapiens (human): CHMP4C
Mus musculus (house mouse): Chmp4c
Rattus norvegicus (rat): Chmp4c
Danio rerio (zebrafish): chmp4c

[References]
Strack B et al. AIP1/ALIX is a binding partner for HIV-1 p6 and EIAV p9 functioning in virus budding. Cell 114:689-99 (2003) doi:10.1016/S0092-8674(03)00653-6
